Organism: Homo sapiens

Regulation collected from pathway and interaction resources:
- PRKCA (Protein kinase C alpha type) acts on [this gene product] [BioGRID, HINT, HPRD, PhosphoPoint; PMID 10667577, 12430183]
- CSNK2A1 (Casein kinase II subunit alpha) acts on [this gene product] [HPRD, PhosphoPoint; PMID 10667577]
- PRKACA (cAMP-dependent protein kinase catalytic subunit alpha) acts on [this gene product] [HPRD, PhosphoPoint; PMID 10667577]
- TP53 (Cellular tumor antigen p53) represses transcription of [this gene product] [ExTRI, GEREDB, RegNetwork, SIGNOR, TRED, TRRUST, DoRothEA confidence A; PMID 12503076, 17234766, 17564708, 18555750, 19056673, 19531487, 19846904, 20525765, 21957016, 8616846, 9780001]
- SP1 (Transcription factor Sp1) represses transcription of [this gene product] [ExTRI, GEREDB, HOCOMOCO, TRRUST, DoRothEA confidence C; PMID 1423289, 19846904, 22675172, 7523853]
- DNMT1 (DNA (cytosine-5)-methyltransferase 1) induces transcription of [this gene product] [ExTRI, TRRUST, DoRothEA confidence D; PMID 18555750, 19596925]
- FOSB+JUN complex induces transcription of [this gene product] [ExTRI, NTNU.Curated, TRRUST; PMID 10942771, 9731508]
- FOSB+JUNB complex induces transcription of [this gene product] [ExTRI, NTNU.Curated, TRRUST; PMID 10942771, 9731508]
- FOSB+JUND complex induces transcription of [this gene product] [ExTRI, NTNU.Curated, TRRUST; PMID 10942771, 9731508]
- FOSL1+JUN complex induces transcription of [this gene product] [ExTRI, NTNU.Curated, TRRUST; PMID 10942771, 9731508]
- FOSL1+JUNB complex induces transcription of [this gene product] [ExTRI, NTNU.Curated, TRRUST; PMID 10942771, 9731508]
- FOSL1+JUND complex induces transcription of [this gene product] [ExTRI, NTNU.Curated, TRRUST; PMID 10942771, 9731508]
- FOSL2+JUN complex induces transcription of [this gene product] [ExTRI, NTNU.Curated, TRRUST; PMID 10942771, 9731508]
- FOSL2+JUNB complex induces transcription of [this gene product] [ExTRI, NTNU.Curated, TRRUST; PMID 10942771, 9731508]
- FOSL2+JUND complex induces transcription of [this gene product] [ExTRI, NTNU.Curated, TRRUST; PMID 10942771, 9731508]
- FOS+JUN complex induces transcription of [this gene product] [ExTRI, NTNU.Curated, TRRUST; PMID 10942771, 9731508]
- FOS+JUNB complex induces transcription of [this gene product] [ExTRI, NTNU.Curated, TRRUST; PMID 10942771, 9731508]
- FOS+JUND complex induces transcription of [this gene product] [ExTRI, NTNU.Curated, TRRUST; PMID 10942771, 9731508]
- JUN complex induces transcription of [this gene product] [ExTRI, NTNU.Curated, TRRUST; PMID 10942771, 9731508]
- JUN (Transcription factor Jun) induces transcription of [this gene product] [ExTRI, NTNU.Curated, TRRUST, DoRothEA confidence D; PMID 10942771, 9731508]
- JUNB complex induces transcription of [this gene product] [ExTRI, NTNU.Curated, TRRUST; PMID 10942771, 9731508]
- JUNB+JUND complex induces transcription of [this gene product] [ExTRI, NTNU.Curated, TRRUST; PMID 10942771, 9731508]
- JUND complex induces transcription of [this gene product] [ExTRI, NTNU.Curated, TRRUST; PMID 10942771, 9731508]
- JUN+JUNB complex induces transcription of [this gene product] [ExTRI, NTNU.Curated, TRRUST; PMID 10942771, 9731508]
- JUN+JUND complex induces transcription of [this gene product] [ExTRI, NTNU.Curated, TRRUST; PMID 10942771, 9731508]
- NFKB1 complex induces transcription of [this gene product] [ExTRI, GEREDB, TRRUST; PMID 17875738, 22675172]
- NFKB1+NFKB2 complex induces transcription of [this gene product] [ExTRI, GEREDB, TRRUST; PMID 17875738, 22675172]
- NFKB1+REL complex induces transcription of [this gene product] [ExTRI, GEREDB, TRRUST; PMID 17875738, 22675172]
- NFKB1+RELA complex induces transcription of [this gene product] [ExTRI, GEREDB, TRRUST; PMID 17875738, 22675172]
- NFKB1+RELB complex induces transcription of [this gene product] [ExTRI, GEREDB, TRRUST; PMID 17875738, 22675172]
- NFKB2 complex induces transcription of [this gene product] [ExTRI, GEREDB, TRRUST; PMID 17875738, 22675172]
- NFKB2+REL complex induces transcription of [this gene product] [ExTRI, GEREDB, TRRUST; PMID 17875738, 22675172]
- NFKB2+RELA complex induces transcription of [this gene product] [ExTRI, GEREDB, TRRUST; PMID 17875738, 22675172]
- NFKB2+RELB complex induces transcription of [this gene product] [ExTRI, GEREDB, TRRUST; PMID 17875738, 22675172]
- REL complex induces transcription of [this gene product] [ExTRI, GEREDB, TRRUST; PMID 17875738, 22675172]
- RELA complex induces transcription of [this gene product] [ExTRI, GEREDB, TRRUST; PMID 17875738, 22675172]
- RELA (Transcription factor p65) induces transcription of [this gene product] [GEREDB, TRRUST, DoRothEA confidence D; PMID 17875738, 22675172]
- RELA+RELB complex induces transcription of [this gene product] [ExTRI, GEREDB, TRRUST; PMID 17875738, 22675172]
- RELB complex induces transcription of [this gene product] [ExTRI, GEREDB, TRRUST; PMID 17875738, 22675172]
- REL+RELA complex induces transcription of [this gene product] [ExTRI, GEREDB, TRRUST; PMID 17875738, 22675172]
- REL+RELB complex induces transcription of [this gene product] [ExTRI, GEREDB, TRRUST; PMID 17875738, 22675172]
- AR (Androgen receptor) regulates transcription of [this gene product] [HTRIdb; PMID 20610535]
- ASCL1 (Achaete-scute homolog 1) induces transcription of [this gene product] [Pavlidis2021; PMID 23300791]
- EP300 (Histone acetyltransferase p300) induces transcription of [this gene product] [TRRUST; PMID 22675172]
- HDAC1 (Histone deacetylase 1) represses transcription of [this gene product] [TRRUST; PMID 18555750]
- MBD1 (Methyl-CpG-binding domain protein 1) represses transcription of [this gene product] [ExTRI, SIGNOR, TRRUST, DoRothEA confidence D; PMID 15657354]
- MECP2 (Methyl-CpG-binding protein 2) represses transcription of [this gene product] [SIGNOR, TRRUST, DoRothEA confidence D; PMID 15657354]
- MYC (Myc proto-oncogene protein) represses transcription of [this gene product] [ExTRI, NTNU.Curated; PMID 23715499]
- NFKB1 (Nuclear factor NF-kappa-B p105 subunit) regulates transcription of [this gene product] [TRRUST; PMID 22675172]
- hsa-miR-181d-5p targets the mRNA of [this gene product] [miRTarBase; PMID 22570426, 23340988, 27057640]
- hsa-miR-222-3p targets the mRNA of [this gene product] [miRTarBase; PMID 24147153, 36319884]
- hsa-miR-370-3p targets the mRNA of [this gene product] [miRTarBase; PMID 23340988, 27595933]
- hsa-miR-221 targets the mRNA of [this gene product] [miRTarBase; PMID 24147153]
- hsa-miR-648 targets the mRNA of [this gene product] [miRTarBase; PMID 23340988]
- hsa-miR-661 targets the mRNA of [this gene product] [miRTarBase; PMID 23340988]
- hsa-miR-767-3p targets the mRNA of [this gene product] [miRTarBase; PMID 23340988]
- Small molecules without a cited paper, each acts on [this gene product]: 104799, 135398738, 2578, 2708, 2723601, 31703, 3690, 3950, 460612, 5394, 60838, 6918992, 9444, 9935639 [CancerDrugsDB]
- Binding partners, no direction known: UBA1 [HPRD, SPIKE; PMID 8573590, 16713569]

Intercellular roles and location: intracellular

Target: MGMT
Identifier: P16455
Protein name: Methylated-DNA--protein-cysteine methyltransferase